Summary diagram of pathways related to carotenoid metabolism (MVA, MEP, carotenoid biosynthetic and catabolism pathways)
Comparative genomics reveals candidate carotenoid pathway regulators of ripening watermelon fruit. Stefania Grassi, et al. BMC Genomics. 2013;14:781-781. PMC3840736, F2

Summary diagram of pathways related to carotenoid metabolism (MVA, MEP, carotenoid biosynthetic and catabolism pathways). See below for legend. 1. ACAT, acetyl-CoA acetyltransferase; 2. HMGS, 3-hydroxy-3-methylglutaryl-CoA synthase; 3. HMGR, 3-hydroxy-3-methylglutaryl-CoA reductase; 4. MVK, mevalonate kinase; 5. PMK, phosphomevalonate kinase; 6. PMD, diphosphomevalonate decarboxylase; 7. IDI, isopentenyl-diphosphate δ-isomerase; 8. GPS, geranyl-diphosphate synthase; 9. FPS, farnesyl diphosphate synthase; 10. DXS, 1-deoxy-d-xylulose-5-phosphate synthase; 11. DXR, 1-deoxy-d-xylulose-5-phosphate reductoisomerase; 12. MCT, 2-C-methyl-d-erythritol-4-phosphate cytidyltransferase; 13. CMK, 4-diphosphocytidyl-2-C-methyl-d-erythritol kinase; 14. MDS, 2-C-methyl-d-erythritol 2,4-cyclodiphosphate synthase; 15. HDS, 4-hydroxy-3-methylbut-2-en-1-yl diphosphate synthase; 16. HDR, 4-hydroxy-3-methylbut-2-enyl diphosphate reductase; 17. GGPS, geranylgeranyl diphosphate synthase; 18. KSB, ent-kaur-16-ene synthase; 19. GGPR, geranylgeranyl diphosphate reductase; 20. PREA, prenyl transferase; 21. PSY, phytoene synthase; 22. PDS, phytoene desaturase; 23. Z-ISO, ζ-carotene isomerase; 24. ZDS, ζ-carotene desaturase; 25. CRTISO, carotene isomerase; 26. LCYE, lycopene ϵ-cyclase; 27. LCYB, lycopene β-cyclase; 28. CHYB, β-carotene hydroxylase; 29. CHYE, ϵ-carotene hydroxylase; 30. ZEP, zeaxanthin epoxidase; 31. VDE, violaxanthin de-epoxidase; 32. NXS, neoxanthin synthase; 33. XISO, xanthophyll isomerase; 34. NCED, 9-cis-epoxycarotenoid dioxygenase; 35. SDR, short chain dehydrogenase; 36. AAO-MoCo, abscisic aldehyde oxidase-molybdenum co-factor. In the diagram, the enzymes with down-regulated gene expression level are indicated in red, the enzymes with up-regulated gene expression level in blue, while the enzymes with gene expression level that increases in the intermediate stages and decreases in the last stage in green. The asterisks identify enzymes encoded by several gene isoforms; the gene expression level of the predominant isoform is shown in the diagram.

Possible Homo sapiens genes, matched automatically to the figure's text: SLC26A4, GRHL1, FES, PMVK, PAFAH1B1, GATA3
